Drug group: Frunexian
KEGG drug group DG03261

## Members
* D12563  Frunexian (USAN)
* D12564  Frunexian hydrochloride (USAN)
